Possible Homo sapiens genes, matched automatically to the figure's text: ANGPT1, ANGPT2, ANGPT4, AREG, BDNF, CSF1, EFNA1, EFNA2, EFNA3, EFNA4, EFNA5, EGF, EREG, FGF1, FGF10, FGF16, FGF17, FGF18, FGF19, FGF2, FGF20, FGF21, FGF22, FGF23, FGF3, FGF4, FGF5, FGF6, FGF7, FGF8, FGF9, FLT3LG, HGF, IGF1, IGF2, INS, KITLG, NGF, NTF3, NTF4, PDGFA, PDGFB, PDGFC, PDGFD, PGF, TGFA, VEGFA, VEGFB, VEGFC, VEGFD, BBC3, BCL2L11, BAX, BAK1, PPID, PPIF, VDAC1, VDAC2, VDAC3

Caption: ER stress-induced apoptosis is mediated by the activation of BAX and BAK at the mitochondria through upregulation of the upstream BH3-only proteins (i.e. BIM and PUMA) leading to mitochondrial outer membrane permeabilization, cytochrome c release, and subsequent apoptosome assembling. Under certain conditions such as mitochondrial calcium overload and oxidative stress, cytochrome c release can occur independently of BAX and BAK through opening of the mitochondrial permeability transition pore (PTP), which is form by several components including CypD and VDAC. Opening of the PTP leads to the expansion of the mitochondrial matrix, resulting in sufficient swelling to rupture the outer mitochondrial membrane and cytochrome c release. Stimulation of ER stress in conjunction with mild serum withdrawal triggers apoptosis in a BAX/BAK and CypD-independent manner. This alternative death pathway is mediated by the activation of caspase-9. Under normal conditions growth factor signaling may inhibit this alternative cell death pathway at the level of (i) mitochondria, or by (ii) blocking the activation of a specific ER-dependent event.
Paper: A BAX/BAK and Cyclophilin D-Independent Intrinsic Apoptosis Pathway. Sebastián Zamorano, et al. PLoS One. 2012;7(6):e37782. PMC3373601, F7
Pathway figure: A BAX/BAK and Cyclophilin D-Independent Intrinsic Apoptosis Pathway
